# Cancer cells
Organism: Homo sapiens
Source: UniProt tissue, tissue

Members (11):
- ATAD3B, AURKB, CEMIP, DUX1, EIF5A2, HSPH1, KCNH2, PA2G4, PKM, SLC16A7, TBC1D2